MNXR188105: GDP exchange

Reaction: GDP (MNXM1103285) [side 1] = GDP (MNXM1103285) [side 2]
Mass and charge balanced. Transport between compartments.
Compounds:
- GDP (MNXM1103285; chebi:58189), C10H12N5O11P2, charge -3, SMILES NC1=NC2=C(N=CN2[C@@H]2O[C@H](COP(=O)([O-])OP(=O)([O-])[O-])[C@@H](O)[C@H]2O)C(=O)N1

The same reaction in each source database:
- BiGG EX_gdp_e (GDP exchange): GDP C10H12N5O11P2 [model boundary] = GDP C10H12N5O11P2 [extracellular]
- BiGG GDPtex (GDP transport via diffusion (extracellular to periplasm)): GDP C10H12N5O11P2 [periplasm] = GDP C10H12N5O11P2 [extracellular]
- BiGG GDPtg (GDP intracellular transport): GDP C10H12N5O11P2 [Golgi] = GDP C10H12N5O11P2 [cytosol]
- BiGG GDPtn (GDP nuclear transport): GDP C10H12N5O11P2 [nucleus] = GDP C10H12N5O11P2 [cytosol]
- Rhea 76219: GDP(in) = GDP(out)
- ModelSEED rxn08600 (GDP transport via diffusion (extracellular to periplasm); GDP transport; GDP transport via diffusion; GDPtex): GDP [inside] = GDP [outside]
- ModelSEED rxn09815 (GDP nuclear transport; GDP transport; GDP transport via diffusion; GDPtn): GDP [inside] = GDP [outside]
- ModelSEED rxn29335 (TRANS-RXNAVI-26378.ce.brachyexp.GDP_GDP; GDP transport; GDP transport via diffusion): GDP [outside] = GDP [inside]
- VMH GDPtg: GDP [cytosol] => GDP [Golgi]
